Possible Homo sapiens genes, matched automatically to the figure's text: EIF4B, PDCD4, CTIF, ELF3, MAGOH, ELF2, PABPC1

Caption: Shown are the signaling pathways that regulate the pioneer round of translation (top) and subsequent steady-state translation (bottom). Under conditions that activate the mTOR signaling pathway, mTORC1 becomes activated and may bind to the translation initiation factor eIF3 associated with CBP80-CBP20 (CBC)-bound mRNA resulting in the phosphorylation and dissociation of activated S6 kinase 1 (S6K1). The EJC component SKAR (S6 kinase 1 ALY-REF-like target) then recruits phosphorylated (i.e., activated) S6K1. Activated S6K1 next mediates the phosphorylation of SKAR and other downstream effectors, including possibly eIF4B and PDCD4 (programmed cell death factor 4), that also associate with CBC-bound mRNA and thereby promote the pioneer round of translation for spliced mRNAs. The Cdc42-dependent phosphorylation of S6K1 also may promote the binding of CBC to cap structures, which would further stimulate the pioneer round. Another CBC-bound mRNA constituent, SF2/ASF, binds to the RNA export receptor TAP and also triggers S6K1 signaling via mTORC1 in ways that promote CBC-bound mRNA translation. Moreover, PYM interacts with the EJC core proteins Y14-MAGOH and with the 40S ribosomal subunit to somehow promote translation of spliced mRNAs presumably during and certainly beyond the pioneer round. (Left) The boxes summarize the translational regulation of CBC-bound or eIF4E-bound mRNAs under various cell-growth conditions. Under conditions of heat shock, hypoxia or serum starvation, the pioneer round of translation is favored over steady-state translation; steady-state translation is largely inhibited by phosphorylation of eIF2α (not shown) or by binding of 4E-BP1 to eIF4E.
Paper: The Pioneer Round of Translation: Features and Functions. Lynne E. Maquat, et al. Cell. ;142(3):368-374. PMC2950652, Figure 2
Pathway figure: Pioneer Round of Translation: Features and Functions
